Increased Pro-inflammatory mediators leads to Increase, Cell injury/death
Key event relationship 1719, AOP-Wiki
Upstream event: Increased Pro-inflammatory mediators
Downstream event: Increase, Cell injury/death

Taxa (evidence): rat (high), mouse (high)
Life stages: During brain development, adulthood and aging (high)
Sex: Unspecific (high)

Part of:
- Binding of electrophilic chemicals to SH(thiol)-group of proteins and /or to seleno-proteins involved in protection against oxidative stress during brain development leads to impairment of learning and memory (AOP 17)

Description:
Cells of the innate (microglia and astrocytes) and of the adaptive (infiltrating monocytes and lymphocytes) immune system of the brain have various ways to kill neighboring cells. This is in part due to evolutionary-conserved mechanisms evolved to kill virus-infected cells or tumor cells; in part it is a bystander phenomenon due to the release of mediators that should activate other cells and contribute to the killing of invading micro-organisms. An exaggerated or unbalanced activation of immune cells can thus lead to parenchymal (neuronal) cell death (Gehrmann et al., 1995). Mediators known to have such effects comprise components of the complement system and cytolkines/death receptor ligands triggering programmed cell death (Dong and Benveniste, 2001). Various secreted proteases (e.g. matrix metalloproteases), lipid mediators (e.g. ceramide or gangliosides) or reactive oxygen species can contribute to bystander death of neurons (Chao et al., 1995; Nakajima et al., 2002; Brown and Bal-Price, 2003; Kraft and Harry, 2011; Taetsch and Block, 2013). The equimolar production of superoxide and NO from glial cells can lead to high steady levels of peoxynitrite, which is a very potent cytotoxicant (Yuste et al., 2015). Already stressed neurons, with an impaired anti-oxidant defence system, are more sensitive to such mediators (Xu et al., 2015). Healthy cells continuously display anti "eat-me" signals, while damaged and stressed neurons/neurites display "eat-me" signals that may be recognized by microglia as signals to start phagocytosis (Neher et al., 2012). Reactive astrocytes are also able to release neurotoxic molecules (Mena and Garcia de Ybenes, 2008; Niranjan, 2014). However, astrocytes may also be protective due to their capacity to quench free radicals and secrete neurotrophic factors. The activation of astrocytes may reduce neurotrophic support to neurons (for review, Mena and Garcia de Ybenes, 2008).

Biological plausibility:
In vitro co-culture experiments have demonstrated that reactive glial cells (microglia and astrocytes) can kill neurons (Chao et al., 1995; Brown and Bal-Price, 2003; Kraft and Harry, 2011; Taetzsch and Block, 2013) and that interventions with e.g. i-NOS inhibition can rescue the neurons (Yadav et al., 2012; Brzozowski et al., 2015). Drugs that block Toll like receptor pathways, which are expressed by glial cells have been proven to be protective by decreasing ROS and RNS production (Lucas et al., 2013).
Reactive microglia can remove synapses, a process known as synapse stripping (Banati et al., 1993; Kettenmann et al., 2013). Reactive astrocytes were also associated with neurite and synapse reduction (Calvo-Ochoa et al., 2014). Microglia can modulate synapse plasticity, an effect mediated by cytokines. During development, microglia can promote synaptogenesis or engulf synapses, a process known as synaptic pruning (for review, Jebelli et al., 2015). It is hypothesized that alterations in microglia functioning during synapse formation and maturation of the brain can have significant long-term effects on the final established neural circuits (for review, Harry and Kraft, 2012). The fact that astrocytes can receive and respond to the synaptic information produced by neuronal activity, owing to their expression of a wide range of neurotransmitter receptors, has given rise to the concept of tripartite synapse (for review, Perez-Alvarez and Araque, 2013; Bezzi and Volterra, 2001). Pro-inflammatory cytokines, such as TNF-a, IL-1b and IL-6, which are produced by reactive astrocytes, are on one side implicated in synapse formation and scaling, long-term potentiation and neurogenesis (for review, Bilbo and Schwartz, 2009) and on the other side can kill neurons (Chao et al., 1995; Kraft and Harry, 2011). Taken together, this suggests that neuron-glia interactions are tightly regulated and that an imbalance, such as increased or long-term release of these inflammatory mediators may lead to deleterious effects on neurons.

Empirical evidence:
Mercury
Mercury accumulates in the brain particularly in astrocytes and induce astrocyte swelling, excitatory amino acid release and decreased anti-oxidant protections (Shanker et al., 2003; Allen et al., 2001), features that are also observed in reactive astrocytes. Due to the central role of astrocytes for neuronal function (control of water transport, production of trophic factors, of anti-oxidants, tri-partite synapse,… (Ximeres da Silva, 2016; Bezzi and Volterra, 2001; Hertz and Zielke, 2004; Sidoryk-Wegrzynowicz et al., 2011), it is thought that neuronal dysfunction may be secondary to disturbance in astrocytes (Aschner et al., 2007).
Perinatal exposure (GD7-PD21) of rat to MeHgCl (0.5 mg/kg bw/day) in drinking water lead to gliosis in cerebellum of immature rats (PD21) without affecting the cholinergic system. In contrast, at PD36, astrogliosis was accompanied by an increase of muscarinic M2-immunopositive Bergman cells and a lack of M3 muscarinic receptors in the molecular layer. These results suggest that astrogliosis which is observed first at PD21 may be responsible of the delayed effects of mercury on neurons (Roda et al., 2008).
Developmental exposure of mice from GD8 to PD21 to 50 mM HgCl2 in maternal drinking water: Female offsprings exhibited higher neuroinflammation which is associated with altered social behavior (Zhang et al., 2013).
MG17, a novel triazole derivative, was able to reduce mercury-induced upregulation of IL-1b, IL-6 and TNF-a (measured by RT-PCR) and proved to be protective against mercury-induced neurodegeneration (Matharasala et al., 2017).
Adult rats exposed to MeHg (5mg/kg bw) for 12 consecutive days exhibited piknotic nuclei in cerebellar granule cells, what was reverted by a co-administration of CA074 an inhibitor of cathepsin released by activated microglia. These observations strongly suggest that the mercury–induced neuronal pathological changes are secondary to microglial activation (Sakamoto et al., 2008).
Acrylamide
Rats exposed to acrylamide (20 mg/kg bw for 4 weeks) together with farmesol (sequiterpene) showed a downregulation of astrogliosis (i.e. decreased GFAP) and of microgliosis (i.e. decreased Iba1) and of TNF-a, Il-1b and i-NOS in cortex, hippocampus and striatum. This was associated with a marked improvement in motor coordination and a decrease in markers of oxidative stress, as compared to rats exposed to acrylamide alone (Santhanasabapathy et al., 2015).

Uncertainties and inconsistencies:
In 3D rat brain cell-cultures, co-administration of the pro-inflammatory cytokine IL-6 (10 ng/ml) together with non-cytotoxic concentrations of MeHgCl (3 x 10-7 M) for 10 days protected from the mercury-induced decreased in MAP2 immunostaining, suggesting a positive effect of IL-6, in accord with its descibed trophic activity (Eskes et al., 2002).

References:
Allen, J.W., Shanker, G., Aschner, M., 2001. Methylmercury inhibits the in vitro uptake of the glutathione precursor, cystine, in astrocytes, but not in neurons. Brain Res. 894, 131-40.
Aschner, M., et al., 2007. Involvement of glutamate and reactive oxygen species in methylmercury neurotoxicity. Braz J Med Biol Res. 40, 285-91.
Banati, R.B., et al., 1993. Cytotoxicity of microglia. Glia. 7, 111-8.
Bezzi, P., Volterra, A., 2001. A neuron-glia signalling network in the active brain. Curr Opin Neurobiol. 11, 387-94.
Bilbo, S.D., Schwarz, J.M., 2009. Early-life programming of later-life brain and behavior: a critical role for the immune system. Front Behav Neurosci. 3, 14.
Brown GC, Bal-Price A. 2003. Inflammatory neurodegeneration mediated by nitric oxide, glutamate, and mitochondria. Mol Neurobiol 27(3): 325-355.
Brzozowski MJ, Jenner P, Rose S. 2015. Inhibition of i-NOS but not n-NOS protects rat primary cell cultures against MPP(+)-induced neuronal toxicity. J Neural Transm 122(6): 779-788.
Calvo-Ochoa, E., et al., 2014. Short-term high-fat-and-fructose feeding produces insulin signaling alterations accompanied by neurite and synaptic reduction and astroglial activation in the rat hippocampus. J Cereb Blood Flow Metab. 34, 1001-8.
Chao CC, Hu S, Peterson PK. 1995. Glia, cytokines, and neurotoxicity. CritRevNeurobiol 9: 189-205.
Dong Y, Benveniste EN. 2001. Immune Function of Astrocytes. Glia 36: 180-190.
Eskes C, Honegger P, Juillerat-Jeanneret L, Monnet-Tschudi F. 2002. Microglial reaction induced by noncytotoxic methylmercury treatment leads to neuroprotection via interactions with astrocytes and IL-6 release. Glia 37(1): 43-52.
Gehrmann J, Banati RB, Wiessnert C, Hossmann KA, Kreutzberg GW. 1995. Reactive microglia in cerebral ischaemia: An early mediator of tissue damage? NeuropatholApplNeurobiol 21: 277-289.
Harry, G.J., Kraft, A.D., 2012. Microglia in the developing brain: a potential target with lifetime effects. Neurotoxicology. 33, 191-206.
Hertz, L., Zielke, H.R., 2004. Astrocytic control of glutamatergic activity: astrocytes as stars of the show. Trends Neurosci. 27, 735-43.
Jebelli, J., et al., 2015. Glia: guardians, gluttons, or guides for the maintenance of neuronal connectivity? Ann N Y Acad Sci. 1351, 1-10.
Kettenmann, H., Kirchhoff, F., Verkhratsky, A., 2013. Microglia: new roles for the synaptic stripper. Neuron. 77, 10-8.
Kraft AD, Harry GJ. 2011. Features of microglia and neuroinflammation relevant to environmental exposure and neurotoxicity. International journal of environmental research and public health 8(7): 2980-3018.
Lucas, K., Maes, M., 2013. Role of the Toll Like receptor (TLR) radical cycle in chronic inflammation: possible treatments targeting the TLR4 pathway. Mol Neurobiol. 48, 190-204.
Matharasala, G., Samala, G., Perumal, Y., 2017. MG17, a novel triazole derivative abrogated neuroinflammation and related neurodegenerative symptoms in rodents. Curr Mol Pharmacol.
Mena MA, Garcia de Yebenes J. 2008. Glial cells as players in parkinsonism: the "good," the "bad," and the "mysterious" glia. Neuroscientist 14(6): 544-560.
Nakajima K, Tohyama Y, Kohsaka S, Kurihara T. 2002. Ceramide activates microglia to enhance the production/secretion of brain-derived neurotrophic factor (BDNF) without induction of deleterious factors in vitro. J Neurochem 80: 697-705.
Niranjan R. 2014. The role of inflammatory and oxidative stress mechanisms in the pathogenesis of Parkinson's disease: focus on astrocytes. Mol Neurobiol 49(1): 28-38.
Neher JJ, Neniskyte U, Brown GC. 2012. Primary phagocytosis of neurons by inflamed microglia: potential roles in neurodegeneration. Frontiers in pharmacology 3: 27.
Perez-Alvarez, A., Araque, A., 2013. Astrocyte-neuron interaction at tripartite synapses. Curr Drug Targets. 14, 1220-4.
Roda, E., et al., 2008. Cerebellum cholinergic muscarinic receptor (subtype-2 and -3) and cytoarchitecture after developmental exposure to methylmercury: an immunohistochemical study in rat. J Chem Neuroanat. 35, 285-94.
Sakamoto, M., et al., 2008. Possible involvement of cathepsin B released by microglia in methylmercury-induced cerebellar pathological changes in the adult rat. Neurosci Lett. 442, 292-6.
Shanker, G., Syversen, T., Aschner, M., 2003. Astrocyte-mediated methylmercury neurotoxicity. Biol Trace Elem Res. 95, 1-10.
Santhanasabapathy, R., et al., 2015. Farnesol quells oxidative stress, reactive gliosis and inflammation during acrylamide-induced neurotoxicity: Behavioral and biochemical evidence. Neuroscience. 308, 212-27.
Sidoryk-Wegrzynowicz, M., et al., 2011. Role of astrocytes in brain function and disease. Toxicol Pathol. 39, 115-23.
Taetzsch T, Block ML. 2013. Pesticides, microglial NOX2, and Parkinson's disease. J Biochem Mol Toxicol 27(2): 137-149.
Ximenes-da-Silva, A., 2016. Metal Ion Toxins and Brain Aquaporin-4 Expression: An Overview. Front Neurosci. 10, 233.
Xu, S., et al., 2015. Wogonin prevents rat dorsal root ganglion neurons death via inhibiting tunicamycin-induced ER stress in vitro. Cell Mol Neurobiol. 35, 389-398.
Yadav, S., et al., 2012. Role of secondary mediators in caffeine-mediated neuroprotection in maneb- and paraquat-induced Parkinson's disease phenotype in the mouse. Neurochem Res. 37, 875-84.
Yuste, J.E., et al., 2015. Implications of glial nitric oxide in neurodegenerative diseases. Front Cell Neurosci. 9, 322.
Zhang, Y., Bolivar, V.J., Lawrence, D.A., 2013. Maternal exposure to mercury chloride during pregnancy and lactation affects the immunity and social behavior of offspring. Toxicol Sci. 133, 101-11.